# D-inositol-3-phosphate glycosyltransferase
KEGG ortholog K15521
Symbol: mshA
EC: 2.4.1.250

Functional classification
  KEGG Orthology (KO) > Not Included in Pathway or Brite > Unclassified: metabolism > Enzymes with EC numbers
  Enzymes > 2. Transferases > 2.4  Glycosyltransferases > 2.4.1  Hexosyltransferases > 2.4.1.250  D-inositol-3-phosphate glycosyltransferase

Genes in model organisms
  Mycobacterium tuberculosis H37Rv: mshA

Cross-references
  COG: COG0438

References
  Newton GL et al. The glycosyltransferase gene encoding the enzyme catalyzing the first step of mycothiol biosynthesis (mshA). J Bacteriol 185:3476-9 (2003) PMID:12754249
  Newton GL et al. Biosynthesis and functions of mycothiol, the unique protective thiol of Actinobacteria. Microbiol Mol Biol Rev 72:471-94 (2008) PMID:18772286
